2-Amino-5-formylamino-6-(5-phosphoribosylamino)pyrimidin-4(3H)-one (cpd11231) in ModelSEED biochemistry

formula C10H14N5O9P, charge -2, mass 380.0; SMILES Nc1nc(N[C@@H]2O[C@H](COP(=O)([O-])[O-])[C@@H](O)[C@H]2O)c(NC=O)c(=O)[nH]1; InChIKey VKMYTDDVUBGBDH-UUOKFMHZSA-L

Synonyms: 1-deoxy-1-[(2-amino-5-formamido-6-oxo-1,6-dihydropyrimidin-4-yl)amino]-beta-D-ribofuranose 5-phosphate; 2-Amino-5-formylamino-6-(5-phospho-D-ribosylamino)pyrimidin-4(3H)-one; 2-amino-5-formylamino-6-(1-D-ribosylamino)-4(3H)-pyrimidinone 5'-monophosphate(2-); 2-amino-5-formylamino-6-(1-D-ribosylamino)-4(3H)-pyrimidinone 5'-phosphate(2-); 2-amino-5-formylamino-6-(1-D-ribosylamino)pyrimidin-4(3H)-one 5'-monophosphate(2-); 2-amino-5-formylamino-6-(5-phospho-D-ribosylamino)pyrimidin-4(3H)-one; 2-amino-5-formylamino-6-(D-ribosylamino)pyrimidin-4(3H)-one 5'-phosphate; 2-amino-5-formylamino-6-hydroxy-4-(5 phosphoribosylamino)-pyrimidine

KEGG C15563; MetaCyc CPD-10808; ChEBI 57258

Formed in:
- 3 H2O + GTP => 2 Phosphate + 2 H+ + 2-Amino-5-formylamino-6-(5-phosphoribosylamino)pyrimidin-4(3H)-one (rxn05058, EC 3.5.4.29)
Consumed in:
- H2O + 2-Amino-5-formylamino-6-(5-phosphoribosylamino)pyrimidin-4(3H)-one <=> Formate + H+ + 2,5-Diamino-6-(5'-phosphoribosylamino)-4-pyrimidineone (rxn16215, EC 3.5.1.102)